PITPNA (Phosphatidylinositol transfer protein alpha isoform, Q2HJ54), Bos taurus

Lipid metabolism enzyme curated in SwissLipids (SLP:000000988). Curated reactions: 2.

- 1,2-diacyl-sn-glycero-3-phospho-1D-myo-inositol => 1,2-diacyl-sn-glycero-3-phospho-1D-myo-inositol [RHEA:38692]
- 1,2-diacyl-sn-glycero-3-phosphocholine => 1,2-diacyl-sn-glycero-3-phosphocholine [RHEA:38572]